mead acid
Mus musculus, Comparative Toxicogenomics Database, MeSH C010944

Effects on cell and tissue processes:
- mead acid inhibits the reaction [Thapsigargin results in increased apoptotic process], in Pancreas, Cell Line, Tumor (PMID 9541492)
